Biosynthetic pathway engineered for the production of (+)-zizaene in E
Modulating the Precursor and Terpene Synthase Supply for the Whole-Cell Biocatalytic Production of the Sesquiterpene (+)-Zizaene in a Pathway Engineered E. coli. Francisco Aguilar, et al. Genes (Basel). 2019 Jun;10(6):478. PMC6627501, F1

Biosynthetic pathway engineered for the production of (+)-zizaene in E. coli by the expression of the native methylerythritol phosphate (MEP) pathway, the heterologous MEV pathway and the (+)-zizaene pathway. Heterologous expressed enzymes highlighted in blue. The MEP pathway comprise the following enzymes: 1-Deoxy-D-xylulose 5-phosphate synthase (Dxs), 1-deoxy-D-xylulose 5-phosphate reductoisomerase (Dxr), MEP cytidyl transferase (MCT), cytidyl MEP kinase (CMK), MEP-2,4-cyclodiphosphate synthase (MDS), (E)-4-hydroxy-3-methylbut-2-enyl diphosphate synthase (HDS), and (E)-4-hydroxy-3-methylbut-2-enyl diphosphate reductase (HDR). The MEV heterologous pathway consisted of the following enzymes: acetyl-CoA acetyltransferase (AtoB), HMG-CoA synthase (HMGS), truncated HMG-CoA reductase (tHMGR), mevalonate kinase (MK), phosphomevalonate kinase (PMK), mevalonate diphosphate decarboxylase (PMD), and isoprenyl diphosphate isomerase (Idi). The (+)-zizaene pathway comprises the farnesyl diphosphate synthase (IspA) and the zizaene synthase (ZS).
